# Labda-7,13(16),14-triene
KEGG compound C21728

Properties
  Formula: C20H32
  Exact mass: 272.2504
  Mol weight: 272.47

Reactions
  (13E)-Labda-7,13-dien-15-yl diphosphate <=> Labda-7,13(16),14-triene + Diphosphate (R11859, EC 4.2.3.192)

Classification
  Lipids > PR  Prenol lipids > PR01 Isoprenoids > PR0104 C20 isoprenoids (diterpenes) > PR010403 Labdane and halimane diterpenoids

Cross-references
  PubChem: 350078305
